# SOCS7 (suppressor of cytokine signaling 7)

Organism: Homo sapiens
Source: UbiBrowser, known E3 ligase substrates

E3 family: SOCS_VHL_BC-box

Substrates (1):
- DAB1 (DAB adaptor protein 1): PMID 24210661
